Pathway figure: Differentially expressed genes in the cAMP metabolic pathway suggested that upregulated genes were dominant in this pathway
Paper: Icariin Promotes Osteogenic Differentiation in a Cell Model with NF1 Gene Knockout by Activating the cAMP/PKA/CREB Pathway. Meng Chen, et al. Molecules. 2023 Jul;28(13). PMC10343815, F5
Candidate Homo sapiens genes, from OCR of the figure and alias matching: VIP, GIP, SST, NPY, OXT, GHRL, CFTR, AMH, BAD

Caption: The differentially expressed genes in the cAMP metabolic pathway suggested that upregulated genes were dominant in this pathway. All the highlighted genes in the figure belong to the genes annotated in this transcriptome. The colors indicate the relative upregulation/downregulation relationship between the genes in the two comparison samples. Red indicates upregulated genes, green indicates downregulated genes, and yellow indicates nondifferentially expressed genes. The depth of the color indicates the magnitude of the upregulation or downregulation, and the darker the color, the greater the magnitude
